N-Glycan biosynthesis
KEGG reference pathway map00510
Class: Metabolism > Glycan biosynthesis and metabolism

N-glycans or asparagine-linked glycans are major constituents of glycoproteins in eukaryotes. N-glycans are covalently attached to asparagine with the consensus sequence of Asn-X-Ser/Thr by an N-glycosidic bond, GlcNAc b1- Asn. Biosynthesis of N-glycans begins on the cytoplasmic face of the ER membrane with the transferase reaction of UDP-GlcNAc and the lipid-like precursor P-Dol (dolichol phosphate) to generate GlcNAc a1- PP-Dol. After sequential addition of monosaccharides by ALG glycosyltransferases, the N-glycan precursor is attached by the OST (oligosaccharyltransferase) complex to the polypeptide chain that is being synthesized and translocated through the ER membrane. The protein-bound N-glycan precursor is subsequently trimmed, extended, and modified in the ER and Golgi by a complex series of reactions catalyzed by membrane-bound glycosidases and glycosyltransferases. N-glycans thus synthesized are classified into three types: high-mannose type, complex type, and hybrid type. Defects in N-glycan biosynthesis lead to a variety of human diseases known as congenital disorders of glycosylation.

## N-glycan precursor biosynthesis (module M00055)
1) Dolichyl phosphate => N-Acetyl-D-glucosaminyldiphosphodolichol. Reaction R05969: UDP-N-acetyl-alpha-D-glucosamine + Dolichyl phosphate <=> UMP + N-Acetyl-D-glucosaminyldiphosphodolichol [EC 2.7.8.15]. Catalysed by UDP-N-acetylglucosamine--dolichyl-phosphate N-acetylglucosaminephosphotransferase (ALG7, DPAGT1, K01001). Genes: human DPAGT1; budding yeast ALG7; Arabidopsis GPT, AT3G57220.
2) N-Acetyl-D-glucosaminyldiphosphodolichol => N,N'-Chitobiosyldiphosphodolichol. Reaction R05970: UDP-N-acetyl-D-glucosamine + N-Acetyl-D-glucosaminyldiphosphodolichol <=> UDP + N,N'-Chitobiosyldiphosphodolichol [EC 2.4.1.141]. Catalysed by beta-1,4-N-acetylglucosaminyltransferase (ALG13, K07432); beta-1,4-N-acetylglucosaminyltransferase (ALG14, K07441). Genes: human ALG13, ALG14; budding yeast ALG13, ALG14; Arabidopsis AT4G16710, AT4G18230.
3) N,N'-Chitobiosyldiphosphodolichol => (GlcNAc)2 (Man)1 (PP-Dol)1. Reaction R05972: GDP-D-mannose + N,N'-Chitobiosyldiphosphodolichol <=> GDP + G00003 [EC 2.4.1.142]. Catalysed by beta-1,4-mannosyltransferase (ALG1, K03842). Genes: human ALG1; budding yeast ALG1; Arabidopsis AT1G16570.
4) (GlcNAc)2 (Man)1 (PP-Dol)1 => (GlcNAc)2 (Man)2 (PP-Dol)1. Reaction R05973: GDP-D-mannose + G00003 <=> GDP + G00004 [EC 2.4.1.132]. Catalysed by alpha-1,3/alpha-1,6-mannosyltransferase (ALG2, K03843). Genes: human ALG2; budding yeast ALG2; Arabidopsis AT1G78800.
5) (GlcNAc)2 (Man)2 (PP-Dol)1 => (GlcNAc)2 (Man)3 (PP-Dol)1. Reaction R06238: GDP-D-mannose + G00004 <=> GDP + G00005 [EC 2.4.1.257]. Catalysed by alpha-1,3/alpha-1,6-mannosyltransferase (ALG2, K03843). Genes: human ALG2; budding yeast ALG2; Arabidopsis AT1G78800.
6) (GlcNAc)2 (Man)3 (PP-Dol)1 => (GlcNAc)2 (Man)4 (PP-Dol)1. Reaction R06127: G00005 + GDP-D-mannose <=> G10526 + GDP [EC 2.4.1.131]. Catalysed by alpha-1,2-mannosyltransferase (ALG11, K03844). Genes: human ALG11; budding yeast ALG11; Arabidopsis LEW3.
7) (GlcNAc)2 (Man)4 (PP-Dol)1 => (GlcNAc)2 (Man)5 (PP-Dol)1. Reaction R06128: G10526 + GDP-D-mannose <=> G00006 + GDP [EC 2.4.1.131]. Catalysed by alpha-1,2-mannosyltransferase (ALG11, K03844). Genes: human ALG11; budding yeast ALG11; Arabidopsis LEW3.
8) (GlcNAc)2 (Man)5 (PP-Dol)1 => (GlcNAc)2 (Man)6 (PP-Dol)1. Reaction R06258: Dolichyl phosphate D-mannose + G00006 <=> Dolichyl phosphate + G10595 [EC 2.4.1.258]. Catalysed by alpha-1,3-mannosyltransferase (ALG3, K03845). Genes: human ALG3; budding yeast ALG3; Arabidopsis ALG3.
9) (GlcNAc)2 (Man)6 (PP-Dol)1 => (GlcNAc)2 (Man)7 (PP-Dol)1. Reaction R06259: Dolichyl phosphate D-mannose + G10595 <=> Dolichyl phosphate + G10596 [EC 2.4.1.259]. Catalysed by alpha-1,2-mannosyltransferase (ALG9, K03846). Genes: human ALG9; budding yeast ALG9; Arabidopsis EBS3.
10) (GlcNAc)2 (Man)7 (PP-Dol)1 => (GlcNAc)2 (Man)8 (PP-Dol)1. Reaction R06260: Dolichyl phosphate D-mannose + G10596 <=> Dolichyl phosphate + G10597 [EC 2.4.1.260]. Catalysed by alpha-1,6-mannosyltransferase (ALG12, K03847). Genes: human ALG12; budding yeast ALG12; Arabidopsis ALG12.
11) (GlcNAc)2 (Man)8 (PP-Dol)1 => (GlcNAc)2 (Man)9 (PP-Dol)1. Reaction R06261: Dolichyl phosphate D-mannose + G10597 <=> Dolichyl phosphate + G00007 [EC 2.4.1.261]. Catalysed by alpha-1,2-mannosyltransferase (ALG9, K03846). Genes: human ALG9; budding yeast ALG9; Arabidopsis EBS3.
12) From the substrate of step 1: Dolichyl phosphate => Dolichyl beta-D-glucosyl phosphate. Reaction R01005: UDP-glucose + Dolichyl phosphate <=> UDP + Dolichyl beta-D-glucosyl phosphate [EC 2.4.1.117]. Catalysed by dolichyl-phosphate beta-glucosyltransferase (ALG5, K00729). Genes: human ALG5; budding yeast ALG5; Arabidopsis AT2G39630.
13) Dolichyl beta-D-glucosyl phosphate + (GlcNAc)2 (Man)9 (PP-Dol)1 => (Glc)1 (GlcNAc)2 (Man)9 (PP-Dol)1. Reaction R06262: Dolichyl D-glucosyl phosphate + G00007 <=> Dolichyl phosphate + G10598 [EC 2.4.1.267]. Catalysed by alpha-1,3-glucosyltransferase (ALG6, K03848). Genes: human ALG6; budding yeast ALG6; Arabidopsis AT5G38460.
14) (Glc)1 (GlcNAc)2 (Man)9 (PP-Dol)1 => (Glc)2 (GlcNAc)2 (Man)9 (PP-Dol)1. Reaction R06263: Dolichyl D-glucosyl phosphate + G10598 <=> Dolichyl phosphate + G10599 [EC 2.4.1.265]. Catalysed by alpha-1,3-glucosyltransferase (ALG8, K03849). Genes: human ALG8; budding yeast ALG8; Arabidopsis AT2G44660.
15) (Glc)2 (GlcNAc)2 (Man)9 (PP-Dol)1 => (Glc)3 (GlcNAc)2 (Man)9 (PP-Dol)1. Reaction R06264: Dolichyl D-glucosyl phosphate + G10599 <=> Dolichyl phosphate + G00008 [EC 2.4.1.256, 2.4.1.-]. Catalysed by alpha-1,2-glucosyltransferase (ALG10, K03850). Genes: human ALG10B, ALG10; budding yeast DIE2; Arabidopsis ALG10.

## N-glycan biosynthesis, complex type (module M00075)
1) (GlcNAc)3 (Man)5 (Asn)1 => (GlcNAc)3 (Man)3 (Asn)1. Reaction R05984: G00013 + 2 H2O <=> G00014 + 2 alpha-D-Mannose [EC 3.2.1.114]. Catalysed by alpha-mannosidase II (MAN2, K01231). Genes: human MAN2A2, MAN2A1; Arabidopsis GMII.
2) (GlcNAc)3 (Man)3 (Asn)1 => (GlcNAc)4 (Man)3 (Asn)1. Reaction R05985: UDP-N-acetyl-D-glucosamine + G00014 <=> UDP + G00015 [EC 2.4.1.143]. Catalysed by alpha-1,6-mannosyl-glycoprotein beta-1,2-N-acetylglucosaminyltransferase (MGAT2, K00736). Genes: human MGAT2; Arabidopsis AT2G05320.
3) (GlcNAc)4 (Man)3 (Asn)1 => (GlcNAc)5 (Man)3 (Asn)1. Reaction R05986: UDP-N-acetyl-D-glucosamine + G00015 <=> UDP + G00019 [EC 2.4.1.144]. Catalysed by beta-1,4-mannosyl-glycoprotein beta-1,4-N-acetylglucosaminyltransferase (MGAT3, K00737). Genes: human MGAT3; Arabidopsis AT1G12990, AT1G67880, AT2G13290, AT3G01620, AT3G27540, AT5G14480.
4) From the product of step 2: (GlcNAc)4 (Man)3 (Asn)1 => (GlcNAc)5 (Man)3 (Asn)1. Reaction R05987: UDP-N-acetyl-D-glucosamine + G00015 <=> UDP + G00020 [EC 2.4.1.145]. Catalysed by alpha-1,3-mannosylglycoprotein beta-1,4-N-acetylglucosaminyltransferase A/B (MGAT4A_B, K00738). Genes: human MGAT4B, MGAT4A, MGAT4D.
5) (GlcNAc)5 (Man)3 (Asn)1 => (GlcNAc)6 (Man)3 (Asn)1. Reaction R05991: UDP-N-acetyl-D-glucosamine + G00020 <=> UDP + G00021 [EC 2.4.1.155]. Catalysed by alpha-1,3(6)-mannosylglycoprotein beta-1,6-N-acetyl-glucosaminyltransferase (MGAT5, K00744); mannosyl alpha-1,6-glycoprotein beta-1,6-N-acetyl-glucosaminyltransferase, isozyme B (MGAT5B, K09661). Genes: human MGAT5, MGAT5B.
6) (GlcNAc)6 (Man)3 (Asn)1 => (GlcNAc)7 (Man)3 (Asn)1. Reaction R05992: UDP-N-acetyl-D-glucosamine + G00021 <=> UDP + G00022 [EC 2.4.1.201]. Catalysed by alpha-1,3-mannosylglycoprotein beta-1,4-N-acetylglucosaminyltransferase C (MGAT4C, K13748). Genes: human MGAT4C.
7) From the product of step 2: (GlcNAc)4 (Man)3 (Asn)1 => Core fucose. Reaction R05988: GDP-L-fucose + G00015 <=> GDP + Core fucose [EC 2.4.1.68]. Catalysed by glycoprotein 6-alpha-L-fucosyltransferase (FUT8, K00717). Genes: human FUT8.
8) Core fucose => (Gal)2 (GlcNAc)4 (LFuc)1 (Man)3 (Asn)1. Reaction R05989: 2 UDP-D-galactose + Core fucose <=> 2 UDP + G00017 [EC 2.4.1.38]. Catalysed by beta-1,4-galactosyltransferase 1 (B4GALT1, K07966); beta-1,4-galactosyltransferase 2 (B4GALT2, K07967); beta-1,4-galactosyltransferase 3 (B4GALT3, K07968). Genes: human B4GALT1, B4GALT2, B4GALT3.
9) (Gal)2 (GlcNAc)4 (LFuc)1 (Man)3 (Asn)1 => DS 3. Reaction R05990: 2 CMP-N-acetylneuraminate + G00017 <=> 2 CMP + DS 3 [EC 2.4.3.1]. Catalysed by beta-galactoside alpha-2,6-sialyltransferase (sialyltransferase 1) (ST6GAL1, K00778). Genes: human ST6GAL1.

## N-glycan precursor trimming (module M00073)
1) (Glc)3 (GlcNAc)2 (Man)9 (Asn)1 => (Glc)2 (GlcNAc)2 (Man)9 (Asn)1. Reaction R05979: H2O + G00009 <=> beta-D-Glucose + G00171 [EC 3.2.1.106]. Catalysed by mannosyl-oligosaccharide glucosidase (MOGS, K01228). Genes: human MOGS; budding yeast CWH41; Arabidopsis AT1G24320, GCS1.
2) (Glc)2 (GlcNAc)2 (Man)9 (Asn)1 => (Glc)1 (GlcNAc)2 (Man)9 (Asn)1. Reaction R05980: H2O + G00171 <=> D-Glucose + G00010 [EC 3.2.1.207]. Catalysed by mannosyl-oligosaccharide alpha-1,3-glucosidase (GANAB, K05546). Genes: human GANAB; budding yeast ROT2; Arabidopsis RSW3.
3) (Glc)1 (GlcNAc)2 (Man)9 (Asn)1 => (GlcNAc)2 (Man)9 (Asn)1. Reaction R05981: H2O + G00010 <=> D-Glucose + G00011 [EC 3.2.1.207]. Catalysed by mannosyl-oligosaccharide alpha-1,3-glucosidase (GANAB, K05546). Genes: human GANAB; budding yeast ROT2; Arabidopsis RSW3.
4) (GlcNAc)2 (Man)9 (Asn)1 => (GlcNAc)2 (Man)8 (Asn)1. Reaction R06722: H2O + G00011 <=> D-Mannose + G10694 [EC 3.2.1.209]. Catalysed by endoplasmic reticulum Man9GlcNAc2 1,2-alpha-mannosidase (MAN1B, MNS3, K23741). Genes: human MAN1B1; budding yeast MNS1; Arabidopsis MNS3.
5) (GlcNAc)2 (Man)8 (Asn)1 => (GlcNAc)2 (Man)5 (Asn)1. Reaction R12479: G10694 + 3 H2O <=> G00012 + 3 D-Mannose [EC 3.2.1.113]. Catalysed by mannosyl-oligosaccharide alpha-1,2-mannosidase (MAN1A_C, MNS1_2, K01230). Genes: human MAN1A2, MAN1B1, MAN1A1, MAN1C1; budding yeast MNL2; Arabidopsis MNS1, MNS2.

## N-glycosylation by oligosaccharyltransferase (module M00072)
1) (Glc)3 (GlcNAc)2 (Man)9 (PP-Dol)1 + Protein asparagine => Dolichyl diphosphate + (Glc)3 (GlcNAc)2 (Man)9 (Asn)1. Reaction R05976: Protein asparagine + G00008 <=> Dolichyl diphosphate + G00009 [EC 2.4.99.18]. Catalysed by dolichyl-diphosphooligosaccharide---protein glycosyltransferase subunit 4 (OST4, K00730); dolichyl-diphosphooligosaccharide---protein glycosyltransferase (STT3, K07151); dolichyl-diphosphooligosaccharide---protein glycosyltransferase subunit 1 (ribophorin I) (RPN1, OST1, K12666); dolichyl-diphosphooligosaccharide---protein glycosyltransferase subunit 2 (ribophorin II) (RPN2, SWP1, K12667); dolichyl-diphosphooligosaccharide---protein glycosyltransferase subunit DAD1/OST2 (DAD1, OST2, K12668); dolichyl-diphosphooligosaccharide---protein glycosyltransferase subunit 3/6 (OST3_6, K12669); dolichyl-diphosphooligosaccharide---protein glycosyltransferase subunit DDOST/WBP1 (DDOST, WBP1, K12670); dolichyl-diphosphooligosaccharide---protein glycosyltransferase subunit 5 (OST5, K12691); dolichyl-diphosphooligosaccharide---protein glycosyltransferase subunit MAGT1/TUSC3 (MAGT1, TUSC3, K19478); oligosaccharyltransferase complex subunit OSTC (OSTC, K26501); transmembrane protein 258 (TMEM258, K26502); dolichyl-diphosphooligosaccharide--protein glycosyltransferase subunit KCP2 (KRTCAP2, KCP2, K28202). Genes: human OST4, STT3B, STT3A, RPN1, RPN2, DAD1, TUSC3, DDOST, MAGT1, OSTC, OSTCP2, TMEM258, KRTCAP2; budding yeast OST4, STT3, OST1, SWP1, OST2, OST6, OST3, WBP1, OST5; Arabidopsis AT3G09455, AT3G12587, AT5G02502, STT3B, STT3A, AT1G76400, AT2G01720, HAP6, ATDAD1, DAD2, DGL1, AT1G11560, AT1G61790, AT4G29870, AT4G29735, AT1G77350.

## Further reactions
Dolichyl phosphate => Dolichol. Reaction R01003: Dolichyl phosphate + H2O <=> Dolichol + Orthophosphate [EC 3.1.3.51]. Enzyme: dolichyl-phosphatase.
Dolichol => Dolichyl phosphate. Reaction R01018: CTP + Dolichol <=> CDP + Dolichyl phosphate [EC 2.7.1.108]. Catalysed by dolichol kinase (DOLK, K00902). Genes: human DOLK; budding yeast SEC59; Arabidopsis AT3G45040.
GDP-mannose + Dolichyl phosphate => Dolichyl phosphate D-mannose. Reaction R01009: GDP-mannose + Dolichyl phosphate <=> GDP + Dolichyl phosphate D-mannose [EC 2.4.1.83]. Catalysed by dolichol-phosphate mannosyltransferase (DPM1, K00721); dolichol phosphate-mannose biosynthesis regulatory protein (DPM2, K09658); dolichol-phosphate mannosyltransferase subunit 3 (DPM3, K09659). Genes: human DPM1, DPM2, DPM3; budding yeast DPM1; Arabidopsis DPMS1, DPMS2, DPMS3.
Dolichyl beta-D-glucosyl phosphate => Dolichyl phosphate. Reaction R01006: Dolichyl beta-D-glucosyl phosphate + H2O <=> Dolichyl phosphate + D-Glucose [EC 3.1.4.48]. Enzyme: dolichylphosphate-glucose phosphodiesterase.
(GlcNAc)2 (Man)5 (Asn)1 => (GlcNAc)3 (Man)5 (Asn)1. Reaction R05983: UDP-N-acetyl-D-glucosamine + G00012 <=> UDP + G00013 [EC 2.4.1.101]. Catalysed by alpha-1,3-mannosyl-glycoprotein beta-1,2-N-acetylglucosaminyltransferase (MGAT1, K00726). Genes: human MGAT1; Arabidopsis CGL1.
Dolichyl diphosphate => Dolichyl phosphate. Reaction R01004: Dolichyl diphosphate + H2O <=> Dolichyl phosphate + Orthophosphate [EC 3.6.1.43]. Catalysed by dolichyldiphosphatase (DOLPP1, K07252). Genes: human DOLPP1; budding yeast CAX4; Arabidopsis LPPgamma.
Polyprenol => Dolichol. Reaction R12299: Dolichol + NADP+ <=> Polyprenol + NADPH + H+ [EC 1.3.1.94]. Catalysed by 3-oxo-5-alpha-steroid 4-dehydrogenase 3 / polyprenol reductase (SRD5A3, K12345). Genes: human SRD5A3; budding yeast DFG10; Arabidopsis AT1G72590, AT2G16530.
Polyprenol => ditrans,polycis-Polyprenal. Reaction R13402: Polyprenol + NAD+ <=> ditrans,polycis-Polyprenal + NADH + H+ [EC 1.1.1.441]. Catalysed by polyprenol dehydrogenase [NAD(P)H] (DHRSX, K11170). Genes: human DHRSX.
ditrans,polycis-Polyprenal => Dolichal. Reaction R13444: Dolichal + NADP+ <=> ditrans,polycis-Polyprenal + NADPH + H+ [EC 1.3.1.94]. Catalysed by 3-oxo-5-alpha-steroid 4-dehydrogenase 3 / polyprenol reductase (SRD5A3, K12345). Genes: human SRD5A3; budding yeast DFG10; Arabidopsis AT1G72590, AT2G16530.
Dolichal => Dolichol. Reaction R13403: Dolichol + NADP+ <=> Dolichal + NADPH + H+ [EC 1.1.1.441]. Catalysed by polyprenol dehydrogenase [NAD(P)H] (DHRSX, K11170). Genes: human DHRSX.

## Interactions and regulation
MAN1B is linked to MAN1A_C (relation type not given).
MAN1A_C is linked to MGAT1 (relation type not given).

## Other orthologs on the map
beta-galactoside alpha-2,6-sialyltransferase (sialyltransferase 2) (ST6GAL2, K00779) [EC 2.4.3.1]: human ST6GAL2

## Modules
N-glycan precursor biosynthesis (M00055)
N-glycosylation by oligosaccharyltransferase (M00072)
N-glycan precursor trimming (M00073)
N-glycan biosynthesis, high-mannose type (M00074)
N-glycan biosynthesis, complex type (M00075)

## Network elements (human)
N-Glycan precursor biosynthesis, ALG7 to ALG11 (N00653)
N-Glycan precursor biosynthesis, Glc-6P to Man-P-Dol (N00667)
N-Glycan precursor biosynthesis, farnesy-PP to P-Dol (N00675)
N-Glycan precursor biosynthesis, ALG3 to ALG9 (N00680)
N-Glycan precursor biosynthesis, ALG6 to OST (N00681)
N-Glycan precursor biosynthesis, P-Dol to Glc-P-Dol (N00682)
N-Glycan biosynthesis (N00820)

## Related pathways
Fructose and mannose metabolism (map00051)
Other glycan degradation (map00511)
Various types of N-glycan biosynthesis (map00513)
Mannose type O-glycan biosynthesis (map00515)
Amino sugar and nucleotide sugar metabolism (map00520)
Glycosaminoglycan biosynthesis - keratan sulfate (map00533)
Glycosylphosphatidylinositol (GPI)-anchor biosynthesis (map00563)
Terpenoid backbone biosynthesis (map00900)

## Cross-references
GO: 0006487

## References
Schutzbach JS. The role of the lipid matrix in the biosynthesis of dolichyl-linked oligosaccharides. Glycoconj J 14:175-82 (1997) PMID:9111134
Oriol R et al. Common origin and evolution of glycosyltransferases using Dol-P-monosaccharides as donor substrate. Mol Biol Evol 19:1451-63 (2002) doi:10.1093/oxfordjournals.molbev.a004208
Thiel C et al. A new type of congenital disorders of glycosylation (CDG-Ii) provides new insights into the early steps of dolichol-linked oligosaccharide biosynthesis. J Biol Chem 278:22498-505 (2003) doi:10.1074/jbc.M302850200
Cipollo JF et al. The yeast ALG11 gene specifies addition of the terminal alpha 1,2-Man to the Man5GlcNAc2-PP-dolichol N-glycosylation intermediate formed on the cytosolic side of the endoplasmic reticulum. J Biol Chem 276:21828-40 (2001) doi:10.1074/jbc.M010896200
Frank CG and Aebi M. ALG9 mannosyltransferase is involved in two different steps of lipid-linked oligosaccharide biosynthesis. Glycobiology 15:1156-63 (2005) doi:10.1093/glycob/cwj002
O'Reilly MK et al. In vitro evidence for the dual function of Alg2 and Alg11: essential mannosyltransferases in N-linked glycoprotein biosynthesis. Biochemistry 45:9593-603 (2006) doi:10.1021/bi060878o
PubMed ids linked to this entry: 11278778, 12200473, 12684507, 15987956, 16878994, 9111134
